Pathway figure: Trop2 signaling
Paper: The role of Trop2 in prostate cancer: an oncogene, biomarker, and therapeutic target. Michelle Shen, et al. Am J Clin Exp Urol. 2021;9(1):73-87. PMC8012837, F1
Automatic matches of the figure's words to Homo sapiens gene names (unchecked): RACK1, CTNNB1, NUMB, PARP1

Caption: Trop2 signaling. Trop2 contains a hydrophobic transmembrane domain, an extracellular domain, and an intracellular domain. Its cytoplasmic domain plays an important role in signaling and contains a PIP2 binding sequence. When PIP2 binds to Trop2, the intracellular domain of Trop2 can also be phosphorylated by protein kinase C (PKC). This fosters PIP2 cleavage by phospholipase C and releases IP3 (inositol 1,4,5-triphosphate) into the cytoplasm, leaving DAG (deacylglycerol) on the plasma membrane. The IP3 generates Ca2+ release from the endoplasmic reticulum and enables more PKC activation for Trop2 phosphorylation and the promotion of the MAPK pathway [,]. As PKC and mitogen-activated protein kinases (MAPKs) such as ERK1/2 are recruited in this transmembrane calcium signal transduction, they contribute towards cancer cell growth via cell cycle regulations []. Trop2 is cleaved into two parts, an intra- and an extracellular domain, via regulated intramembrane proteolysis, which involves TNF-α converting enzyme (TACE), γ-secretase, presenilin 1 (PS-1), and presenilin 2 (PS-2) []. The intracellular domain is released into the nucleus while the extracellular domain is either released into the cytoplasm or lingers on the membrane. In the nucleus, β-catenin colocalizes with the Trop2 intracellular domain to upregulate Cyclin D1 and c-myc, which fosters cell growth. The surge in c-myc has been associated towards PARP1 upregulation [], while the upregulation of Cyclin D1 is significant for cell growth enhancement, the increasing the expression of enzymes in Trop2 proteolysis (PS2 and TACE), and the inhibition of Numb, an inhibitor against the Trop2 proteolytic complex []. Trop2 is also responsible for fostering cell motility via β1 integrin-RACK1-FAK-Src signaling axis [,,]. Trop2 re-localizes β1 integrins from FAs to the leading edge and recruits RACK1 into the cell membrane, which prevents the α5β1 integrin complex from binding to fibronectin []. By forming a complex with β1 integrin and talin, Trop2 activates FAK to reduce cell adhesion and to promote motility [].
